Mepivacaine
organism not stated, Comparative Toxicogenomics Database, MeSH D008619

Effects on cell and tissue processes:
- Mepivacaine results in decreased leukocyte chemotaxis, in Macrophages (PMID 15032623)
- Mepivacaine results in decreased leukocyte chemotaxis, in Neutrophils (PMID 15032623)
- Mepivacaine results in decreased macrophage activation, in Macrophages (PMID 15032623)
- Mepivacaine results in decreased neutrophil activation, in Neutrophils (PMID 15032623)
